Reaction: arsenite(3-) (MNXM1092581) + Glutaredoxin disulfide (MNXM1092979) = Glutaredoxin (MNXM1093056) + arsenate (MNXM1137656)
Not balanced or not checked.
Compounds:
- arsenite(3-) (MNXM1092581; chebi:29866), AsO3, charge -3, SMILES [O-][As]([O-])[O-]
- Glutaredoxin disulfide (MNXM1092979; biggM:flutox)
- Glutaredoxin (MNXM1093056; biggM:glutrd)
- arsenate (MNXM1137656; chebi:48597), HAsO4, charge -2, SMILES [H]O[As](=O)([O-])[O-]

The same reaction in each source database:
- BiGG: 2 H+ + Arsenite + Glutaredoxin disulfide = Arsenate ion + Glutaredoxin

Names: Arsanate reductase

Source identifiers: BiGG ARSNR
MetaNetX MNXR154756
